Curated chemical-gene interactions, Comparative Toxicogenomics Database
Organism: Mus musculus

The compound results in decreased expression of mRNA:
- Lhcgr (PMID 19293332)

The compound results in decreased activity of protein:
- Tnf (PMID 15550384)

Interactions in context:
- CAT protein inhibits the reaction [the compound results in decreased activity of TNF protein] (PMID 15550384)
- Acetylcysteine inhibits the reaction [the compound results in decreased activity of TNF protein] (PMID 15550384)

Effects on cell and tissue processes:
- the compound results in increased apoptotic process, in Erythroid Cells (PMID 10844243)
- the compound results in decreased cell cycle, in Embryonic Structures (PMID 7779695)
- the compound results in decreased cell cycle, in Fibroblasts, Cells, Cultured (PMID 15550384)
- the compound results in decreased cell cycle, in Macrophages, Cells, Cultured (PMID 15550384)
- the compound results in decreased cell cycle, in Leydig Cells, Cell Line, Tumor (PMID 19293332)
- [the compound results in decreased cell cycle] which results in increased abundance of Hydrogen Peroxide, in Fibroblasts, Cells, Cultured (PMID 15550384)
- the compound promotes the reaction [TNF protein results in increased cell death], in Fibroblasts, Cell Line, Tumor (PMID 15550384)
- the compound results in increased cell death, in Fibroblasts, Cell Line, Tumor (PMID 15550384)
- TNF protein promotes the reaction [the compound results in increased cell death], in Fibroblasts, Cell Line, Tumor (PMID 15550384)
- the compound results in decreased cell population proliferation, in Erythroid Cells (PMID 10844243)
- the compound results in increased DNA catabolic process, in Erythroid Cells (PMID 10844243)

Compound: Mimosine (MeSH D008898)
